# 2-dehydro-3-deoxy-L-galactonate L-glyceraldehyde-lyase (pyruvate-forming)
KEGG reaction R10550

Equation:
2-Dehydro-3-deoxy-L-galactonate <=> Pyruvate + L-Glyceraldehyde

Compounds:
* Pyruvate (C00022, C3H4O3)
* L-Glyceraldehyde (C02426, C3H6O3)
* 2-Dehydro-3-deoxy-L-galactonate (C20680, C6H10O6)

Substrate-product pairs:
* Pyruvate / 2-Dehydro-3-deoxy-L-galactonate (RC00307)
* L-Glyceraldehyde / 2-Dehydro-3-deoxy-L-galactonate (RC00435)

Pathways:
* Pentose and glucuronate interconversions (map00040)
* Metabolic pathways (map01100)
* Microbial metabolism in diverse environments (map01120)

Modules:
* Galacturonate degradation, fungi, galacturonate => glycerol (M00630)

Enzymes:
* L-threo-3-deoxy-hexylosonate aldolase (EC 4.1.2.54)

Orthologs:
* L-threo-3-deoxy-hexylosonate aldolase (GAAC, LGA1, K18103)

Cross-references:
* RHEA: 38110
